Organism: Shewanella frigidimarina (strain NCIMB 400)

Member: S-adenosylmethionine:tRNA ribosyltransferase-isomerase, gene queA (Sfri_2703), UniProt Q07ZM1, EC 2.4.99.17
  7-aminomethyl-7-carbaguanosine(34) in tRNA + S-adenosyl-L-methionine = epoxyqueuosine(34) in tRNA + adenine + L-methionine + 2 H(+) [RHEA:32155]
  Location: Cytoplasm
  Evidence for the pathway: by sequence model
Member: NADPH-dependent 7-cyano-7-deazaguanine reductase, gene queF (Sfri_1248), UniProt Q085G4, EC 1.7.1.13
  7-aminomethyl-7-carbaguanine + 2 NADP(+) = 7-cyano-7-carbaguanine + 2 NADPH + 3 H(+) [RHEA:13409]
  Location: Cytoplasm
  Function: Catalyzes the NADPH-dependent reduction of 7-cyano-7-deazaguanine (preQ0) to 7-aminomethyl-7-deazaguanine (preQ1).
  Evidence for the pathway: by sequence model
Member: Queuine tRNA-ribosyltransferase, gene tgt (Sfri_2702), UniProt Q07ZM2, EC 2.4.2.29
  7-aminomethyl-7-carbaguanine + guanosine(34) in tRNA = 7-aminomethyl-7-carbaguanosine(34) in tRNA + guanine [RHEA:24104]
  Cofactors: Zn(2+)
  Evidence for the pathway: by sequence model

Pathway: tRNA-queuosine biosynthesis (trna modification) in Shewanella frigidimarina (strain NCIMB 400).
